Lyn (MGI:MGI:96892)
GO-CAM causal activity model. Organism: Mus musculus.

Annotated activities:
- Lyn has SH3 domain binding [physical interaction: PMID 19064729]
- Lyn acts causally upstream of or within intracellular signal transduction (occurs in mast cell) [direct assay: PMID 9000133]
- Lyn acts causally upstream of or within neuron projection development [mutant phenotype: PMID 19118221]
- Lyn acts causally upstream of or within peptidyl-tyrosine phosphorylation (occurs in B cell) [direct assay: PMID 7499277]
- Lyn acts causally upstream of or within regulation of release of sequestered calcium ion into cytosol [genetic interaction: PMID 23509253]
- Lyn acts causally upstream of or within protein autophosphorylation (occurs in B cell) [direct assay: PMID 7499277]
- Lyn acts causally upstream of or within peptidyl-tyrosine phosphorylation [direct assay: PMID 10872802]
- Lyn acts causally upstream of or within protein autophosphorylation [author statement supported by traceable reference: PMID 12192036]
- Lyn acts causally upstream of or within protein autophosphorylation (occurs in mast cell) [direct assay: PMID 9000133]
- Lyn acts causally upstream of or within B cell receptor signaling pathway (occurs in B cell) [genetic interaction: PMID 23509253]
- Lyn has protein binding; input Fcrl5 [physical interaction: PMID 23509253]
- Lyn has protein binding; input Lime1 [physical interaction: PMID 16249387]
- Lyn has protein binding; input Gab3 [physical interaction: PMID 11739737]
- Lyn has protein kinase activity; occurs in mast cell [direct assay: PMID 9000133]
- Lyn has protein tyrosine kinase activity; occurs in B cell [direct assay: PMID 7499277]
- Lyn has protein tyrosine kinase activity [direct assay: PMID 10872802]
- Lyn has protein-containing complex binding; input Psmc5 [physical interaction: PMID 19064729]
- Lyn has protein-containing complex binding; input Afap1l1 [physical interaction: PMID 19064729]
- Lyn has protein-containing complex binding; input Hcls1 [physical interaction: PMID 19064729]
- Lyn has protein-containing complex binding; input Ankrd54 [physical interaction: PMID 19064729]
Other statements:
- Lyn (located in plasma membrane) [direct assay: PMID 19064729]